EC 2.7.1.6: galactokinase (BRENDA) (part 4 of 4)
Reaction: ATP + alpha-D-galactose = ADP + alpha-D-galactose 1-phosphate

Protein in Streptococcus pneumoniae: studied in [Zou 2012]
Substrates and products in Streptococcus pneumoniae: ATP + D-galactose -> ADP + alpha-D-galactose 1-phosphate [Zou 2012]; ATP + D-glucose -> ADP + alpha-D-glucose 1-phosphate [Zou 2012]; ATP + N-acetyl-D-galactosamine -> ADP + N-acetyl-alpha-D-galactosamine 1-phosphate [Zou 2012]
KM in Streptococcus pneumoniae: 15.76 mM for N-acetyl-D-galactosamine (pH 8.0, 45°C) [Zou 2012]; 37.23 mM for D-galactose (pH 8.0, 45°C) [Zou 2012]; 49.37 mM for D-glucose (pH 8.0, 45°C) [Zou 2012]
kcat in Streptococcus pneumoniae: 0.36 s-1 for N-acetyl-D-galactosamine (pH 8.0, 45°C) [Zou 2012]; 1.1 s-1 for D-glucose (pH 8.0, 45°C) [Zou 2012]; 2.61 s-1 for D-galactose (pH 8.0, 45°C) [Zou 2012]
kcat/KM in Streptococcus pneumoniae: 0.022 mM-1 s-1 for N-acetyl-D-galactosamine (pH 8.0, 45°C) [Zou 2012]; 0.023 mM-1 s-1 for D-glucose (pH 8.0, 45°C) [Zou 2012]; 0.07 mM-1 s-1 for D-galactose (pH 8.0, 45°C) [Zou 2012]
Molecular weight in Streptococcus pneumoniae: 37000 Da (calculatd from cDNA) [Zou 2012]
pH optimum in Streptococcus pneumoniae: 8 [Zou 2012]
pH range in Streptococcus pneumoniae: 3-11 [Zou 2012]
Temperature optimum in Streptococcus pneumoniae: 45 °C [Zou 2012]
Thermal stability in Streptococcus pneumoniae: 55 °C (nearly inactive at 55°C) [Zou 2012]
Cloning in Streptococcus pneumoniae: expressed in Escherichia coli [Zou 2012]
Names used in Streptococcus pneumoniae: galactokinase [Zou 2012]; GalKSpe4 [Zou 2012]

Protein in Akkermansia muciniphila: Amuc_0969 (B2UQR6) [Zhang 2020]
Natural substrates and products in Akkermansia muciniphila: ATP + alpha-D-galactose -> ADP + alpha-D-galactose 1-phosphate [Zhang 2020]
Substrates and products in Akkermansia muciniphila: ATP + D-galactosamine -> ADP + D-galactosamine 1-phosphate (100% of the activity with alpha-D-galactose) [Zhang 2020]; ATP + D-galacturonic acid -> ADP + D-galacturonic acid 1-phosphate (20.2% of the activity with alpha-D-galactose) [Zhang 2020]; ATP + D-glucose -> ADP + alpha-D-glucose 1-phosphate (52.5% of the activity with alpha-D-galactose) [Zhang 2020]; ATP + N-acetyl-D-galactosamine -> ADP + N-acetyl-alpha-D-galactosamine 1-phosphate (15.5% of the activity with alpha-D-galactose) [Zhang 2020]
Metals and ions in Akkermansia muciniphila: Ba2+ (10 mM, slight activation) [Zhang 2020]; Ca2+ (10 mM, slight activation) [Zhang 2020]; Mg2+ (10 mM, the enzyme requires Mg2+) [Zhang 2020]; Ni2+ (10 mM, slight activation) [Zhang 2020]
Inhibitors (-) in Akkermansia muciniphila: EDTA [Zhang 2020]
pH optimum in Akkermansia muciniphila: 7 [Zhang 2020]
Temperature optimum in Akkermansia muciniphila: 42 °C [Zhang 2020]
Temperature range in Akkermansia muciniphila: 37-60 °C (37°C: about 65% of maximal activity, 60°C: about 55% of maximal activity) [Zhang 2020]
Cloning in Akkermansia muciniphila: expression in Escherichia coli [Zhang 2020]
Names used in Akkermansia muciniphila: GalKAmu [Zhang 2020]

Protein in Mycobacterium sp.: galactose mutant [Szumilo 1982]
Substrates and products in Mycobacterium sp.: ATP + D-galactose -> ADP + alpha-D-galactose 1-phosphate [Szumilo 1982]
Metals and ions in Mycobacterium sp.: Co2+ (most active in the presence of Mg2+, Co2+, Mn2+ or Fe2+) [Szumilo 1982]; Fe2+ (most active in the presence of Mg2+, Co2+, Mn2+ or Fe2+) [Szumilo 1982]; Mg2+ (most active in the presence of Mg2+, Co2+, Mn2+ or Fe2+) [Szumilo 1982]; Mn2+ (most active in the presence of Mg2+, Co2+, Mn2+ or Fe2+) [Szumilo 1982]
Inhibitors (-) in Mycobacterium sp.: Hg-containing compounds at 0.4 mM completely block the enzyme [Szumilo 1982]
KM in Mycobacterium sp.: 0.29 mM for ATP [Szumilo 1982]; 1 mM for D-galactose [Szumilo 1982]
Molecular weight in Mycobacterium sp.: 41700 Da (gel filtration) [Szumilo 1982]
pH optimum in Mycobacterium sp.: 7.8-8 [Szumilo 1982]
pH stability in Mycobacterium sp.: 7 (stable) [Szumilo 1982]
Thermal stability in Mycobacterium sp.: 50 °C (rapid inactivation above) [Szumilo 1982]
Purification in Mycobacterium sp.: partial [Szumilo 1982]

Protein in Trichoderma reesei: studied in [Seiboth 2004]; synonym Trichoderma reesei [Hartl 2007]
Natural substrates and products in Trichoderma reesei: key enzyme for cellulase induction during growth on lactose [Seiboth 2004]; induction of the gal pathway and cellulase genes involves no transcriptional inducer function of the galactokinase in Hypocrea jecorina [Hartl 2007]
Substrates and products in Trichoderma reesei: ATP + D-galactose => ADP + alpha-D-galactose 1-phosphate [Hartl 2007]
Cofactors in Trichoderma reesei: ATP [Hartl 2007]
Variants in Trichoderma reesei: enzyme deletion mutant, strain shows reduced growth on D-galactose but is only slightly affected in growth on lactose. In mutant strain, induction of D-galactose-1-phosphate uridylyltransferase by D-galactose, but not by L-arabinose, is impaired [Seiboth 2004]
Subunits in Trichoderma reesei: x * 57000, calculated [Seiboth 2004]
Molecular weight in Trichoderma reesei: 57000 Da (x * 57000, calculated) [Seiboth 2004]
Cloning in Trichoderma reesei: expressed in Escherichia coli strains JM109 and K12 [Hartl 2007]
Names used in Trichoderma reesei: GAL1 [Hartl 2007]; galactose kinase [Hartl 2007]

Protein in Pyrococcus horikoshii: studied in [Inagaki 2006]
Substrates and products in Pyrococcus horikoshii: ATP + D-galactose -> ADP + alpha-D-galactose 1-phosphate [Inagaki 2006]
Cofactors in Pyrococcus horikoshii: ATP [Inagaki 2006]
KM in Pyrococcus horikoshii: 0.132 mM for ATP (in 50 mM HEPES-NaOH pH 7.5, at 50°C) [Inagaki 2006]; 0.403 mM for D-galactose (in 50 mM HEPES-NaOH pH 7.5, at 50°C) [Inagaki 2006]
kcat in Pyrococcus horikoshii: 0.91 s-1 for ATP (in 50 mM HEPES-NaOH pH 7.5, at 50°C) [Inagaki 2006]; 0.91 s-1 for D-galactose (in 50 mM HEPES-NaOH pH 7.5, at 50°C) [Inagaki 2006]
Thermal stability in Pyrococcus horikoshii: 37 °C (very little activity at 37°C) [Inagaki 2006]
Crystal structure in Pyrococcus horikoshii: seeding method in combination with the sitting-drop vapour-diffusion method using 30%(v/v) PEG 400, 1 M D-galactose, 5 mM AMP-PNP, 5% (w/v) PEG 4000, 50 mM MgCl2 and 0.1 M MES pH 6.3. [Inagaki 2006]
Cloning in Pyrococcus horikoshii: expressed in Escherichia coli strain BL21 codon plus (DE3)-RIL [Inagaki 2006]
Purification in Pyrococcus horikoshii: HiTrap Q column chromatography, HiTrap Phenyl FF column chromatography, and HiLoad 16/60 Superdex 75 gel filtration [Inagaki 2006]
Names used in Pyrococcus horikoshii: GALK [Inagaki 2006]

Protein in Cricetulus griseus: studied in [Talbot 1982]
Substrates and products in Cricetulus griseus: ATP + D-galactose -> ADP + alpha-D-galactose 1-phosphate [Talbot 1982]
KM in Cricetulus griseus: 0.116 mM for D-galactose [Talbot 1982]
Source tissue in Cricetulus griseus: liver [Talbot 1982]
Subunits in Cricetulus griseus: monomer (1 * 60000, SDS-PAGE) [Talbot 1982]
Molecular weight in Cricetulus griseus: 60000 Da (gel filtration) [Talbot 1982]
pH optimum in Cricetulus griseus: 7.4 [Talbot 1982]
Stability in Cricetulus griseus: the enzyme is stabilized during the purification procedure by the inclusion of 10% glycerol, 1 mM phosphate and 20 mM 2-mercaptoethanol in all buffer solutions [Talbot 1982]
Purification in Cricetulus griseus: two forms of galactokinase, one of which is purified to homogeneity [Talbot 1982]

Protein in Pyrococcus furiosus: studied in [De Geus 2003, Hartley 2004]
Reaction and mechanism in Pyrococcus furiosus: ATP + alpha-D-galactose = ADP + alpha-D-galactose 1-phosphate (mechanism of D-galactose and nucleotide binding) [Hartley 2004]
Substrates and products in Pyrococcus furiosus: ATP + D-galactose -> ADP + alpha-D-galactose 1-phosphate [De Geus 2003]
Subunits in Pyrococcus furiosus: monomer (1 * 40000, SDS-PAGE) [De Geus 2003]
Molecular weight in Pyrococcus furiosus: 40000 Da (gel filtration) [De Geus 2003]
Crystal structure in Pyrococcus furiosus: hanging-drop method of vapour diffusion with ammonium sulfate as the precipitant. The crystals diffract X-rays to 2.9 A resolution on a synchroton-radiation source [De Geus 2003]; in complex with MgADP and D-galactose, comparison with S. cerevisiae enzymes [Hartley 2004]

Protein in Vigna radiata var. radiata: studied in [Neufeld 1960, Chan 1975]
Substrates and products in Vigna radiata var. radiata: ATP + D-galactose -> ADP + alpha-D-galactose 1-phosphate [Neufeld 1960, Chan 1975]
Specific activity in Vigna radiata var. radiata: 9.6 µmol/min/mg [Chan 1975]
Source tissue in Vigna radiata var. radiata: seedling [Neufeld 1960, Chan 1975]
Storage in Vigna radiata var. radiata: 4°C, 24 h, gradual loss of activity within 2 weeks [Chan 1975]
Purification in Vigna radiata var. radiata: one-step purification, affinity chromatography [Chan 1975]

Protein in Streptomyces coelicolor A3(2): galK (Q9K3S8) [Keenan 2019]
Natural substrates and products in Streptomyces coelicolor A3(2): ATP + alpha-D-galactose -> ADP + alpha-D-galactose 1-phosphate (involved in Leloir pathway) [Keenan 2019]
Substrates and products in Streptomyces coelicolor A3(2): ATP + 3-deoxy-D-galactose -> ADP + 3-deoxy-D-galactose 1-phosphate (85% conversion after 2 h under optimised conditions) [Keenan 2019]; ATP + alpha-D-galactose -> ADP + alpha-D-galactose 1-phosphate (91% conversion after 2 h under optimised conditions) [Keenan 2019]; ATP + D-galactosamine -> ADP + D-galactosamine 1-phosphate (87% conversion after 2 h under optimised conditions) [Keenan 2019]; ATP + N-acetyl-D-galactosamine -> ADP + N-acetyl-alpha-D-galactosamine 1-phosphate (40% conversion after 2 h under optimised conditions) [Keenan 2019]

Protein in Leminorella grimontii DSM 5078: A0A085HKM4 [Huang 2018]
Substrates and products in Leminorella grimontii DSM 5078: ATP + 3-deoxy-3-fluorogalactose -> ADP + 3-deoxy-3-fluorogalactose 1-phosphate (27% conversion) [Huang 2018]; ATP + 6-deoxy-D-galactose -> ADP + 6-deoxy-D-galactose 1-phosphate (57% conversion) [Huang 2018]; ATP + alpha-D-galactose -> ADP + alpha-D-galactose 1-phosphate (72% conversion) [Huang 2018]; ATP + D-galactosamine -> ADP + alpha-D-galactosamine 1-phosphate (68% conversion) [Huang 2018]; ATP + D-talose -> ADP + alpha-D-talose 1-phosphate (41% conversion) [Huang 2018]

Protein in Akkermansia muciniphila ATCC BAA-835: Amuc_0969 (B2UQR6) [Zhang 2020]
Natural substrates and products in Akkermansia muciniphila ATCC BAA-835: ATP + alpha-D-galactose -> ADP + alpha-D-galactose 1-phosphate [Zhang 2020]
Substrates and products in Akkermansia muciniphila ATCC BAA-835: ATP + D-galactosamine -> ADP + D-galactosamine 1-phosphate (100% of the activity with alpha-D-galactose) [Zhang 2020]; ATP + D-galacturonic acid -> ADP + D-galacturonic acid 1-phosphate (20.2% of the activity with alpha-D-galactose) [Zhang 2020]; ATP + D-glucose -> ADP + alpha-D-glucose 1-phosphate (52.5% of the activity with alpha-D-galactose) [Zhang 2020]; ATP + N-acetyl-D-galactosamine -> ADP + N-acetyl-alpha-D-galactosamine 1-phosphate (15.5% of the activity with alpha-D-galactose) [Zhang 2020]

Protein in Streptococcus thermophilus: galK (Q64FV1) (strains IMDOST40 and IMDOST07) [de Vin 2005]
Substrates and products in Streptococcus thermophilus: ATP + D-galactose -> ADP + alpha-D-galactose 1-phosphate [de Vin 2005]
Cofactors in Streptococcus thermophilus: ATP [de Vin 2005]
Specific activity in Streptococcus thermophilus: 1.04 units/mg for strain IMDOST40 and 0.41 units/mg for strain IMDOST07 in 100 mM triethanolamine buffer (pH 7.8), containing 5 mM MgCl2, 2 mM phosphoenolpyruvate, 2 mM ATP, and 10 mM galactose [de Vin 2005]
Names used in Streptococcus thermophilus: GALK [de Vin 2005]

Protein in Saccharomyces cerevisiae mc2: studied in [Sellick 2006]
Substrates and products in Saccharomyces cerevisiae mc2: ATP + 2-deoxy-D-galactose -> ADP + 2-deoxy-alpha-D-galactose 1-phosphate [Sellick 2006]; ATP + D-galactose -> ADP + alpha-D-galactose 1-phosphate [Sellick 2006]; ATP + D-glucose -> ADP + alpha-D-glucose 1-phosphate [Sellick 2006]; L-arabinose, D-fucose, L-glucose, and D-talose are no substrates [Sellick 2006]

Protein in Mus musculus: studied in [Ai 1995]
Substrates and products in Mus musculus: ATP + D-galactose -> ADP + alpha-D-galactose 1-phosphate [Ai 1995]
Source tissue in Mus musculus: liver [Ai 1995]
Cloning in Mus musculus: expression in COS cells, galactokinase maps to the distal region of mouse chromosome 11 [Ai 1995]

Protein in Canis lupus familiaris: GALK1 (Q9GKK4) (dog breed Labrador retriever) [Sidjanin 2005]
Substrates and products in Canis lupus familiaris: ATP + D-galactose -> ADP + alpha-D-galactose 1-phosphate [Sidjanin 2005]
Cofactors in Canis lupus familiaris: ATP [Sidjanin 2005]
Names used in Canis lupus familiaris: GALK1 [Sidjanin 2005]

Protein in Trichoderma reesei QM9414: synonym Trichoderma reesei [Hartl 2007]
Natural substrates and products in Trichoderma reesei QM9414: induction of the gal pathway and cellulase genes involves no transcriptional inducer function of the galactokinase in Hypocrea jecorina [Hartl 2007]
Substrates and products in Trichoderma reesei QM9414: ATP + D-galactose => ADP + alpha-D-galactose 1-phosphate [Hartl 2007]

Protein in Arabidopsis thaliana: studied in [Egert 2012]
Function in Arabidopsis thaliana: malfunction (an AtGALK T-DNA insertion mutant (atgalk) that (a) is AtGALK transcript deficient, (b) displays no GALK activity in vegetative tissues; and (c) accumulates Gal up to 6.8 mg/g FW in vegetative tissues, in contrast to wild-type plants. By constitutively overexpressing functional AtGALK cDNA, atgalk is functionally rescued) [Egert 2012]
Names used in Arabidopsis thaliana: atgalk [Egert 2012]

Protein in Mycobacterium sp. 279: galactose mutant [Szumilo 1982]
Substrates and products in Mycobacterium sp. 279: ATP + D-galactose -> ADP + alpha-D-galactose 1-phosphate [Szumilo 1982]

Protein in Streptococcus salivarius: expression in Streptococcus thermophilus [Vaillancourt 2004]
Application in Streptococcus salivarius: nutrition (expression of enzyme in Streptococcus thermophilus, recombinant strain grows on galactose with a generation time of 55 min, which is almost double the generation time on lactose. During growth on milk and under conditions simulating those used to produce mozzarella cheese, recombinant strain grows and produces acid more rapidly than wild-type strain) [Vaillancourt 2004]

Protein in Saccharomyces cerevisiae W303alpha: studied in [Hawkins 2006]
Substrates and products in Saccharomyces cerevisiae W303alpha: ATP + D-galactose -> ADP + alpha-D-galactose 1-phosphate [Hawkins 2006]

References:
[Neufeld 1960] Neufeld, E.F.; Feingold, D.S.; Hassid, W.Z. Phosphorylation of D-galactose and L-arabinose by extracts from Phaseolus aureus seedlings (1960), J. Biol. Chem., 235, 906-909.
[Chan 1975] Chan, H.P.; Hassid, W.Z. One step purification of D-galactose and L-arabinose kinases from Phaseolus aureus seedlings by ATP-sepharose affinity chromatography (1975), Anal. Biochem., 64, 372-379.
[Szumilo 1982] Szumilo, T. A galactokinase of Mycobacterium sp. 279 galactose mutant (1982), Acta Microbiol. Pol., 31, 249-256.
[Talbot 1982] Talbot, B.; Thirion, J.P. Isolation, purification and partial characterization of galactokinase from Chinese hamster liver (1982), Int. J. Biochem., 14, 719-726.
[Ai 1995] Ai, Y.; Jenkins, N.A.; Copeland, N.G.; Gilbert, D.H.; Bergsma, D.J.; Stambolian, D. Mouse galactokinase: isolation, characterization, and location on chromosome 11 (1995), Genome Res., 5, 53-59.
[De Geus 2003] De Geus, D.; Hartley, A.P.; Sedelnikova, S.E.; Glynn, S.E.; Baker, P.J.; Verhees, C.H.; Van Der Oost, J.; Rice, D.W. Cloning, purification, crystallization and preliminary crystallographic analysis of galactokinase from Pyrococcus furiosus (2003), Acta Crystallogr. Sect. D, 59, 1819-1821.
[Vaillancourt 2004] Vaillancourt, K.; LeMay, J.D.; Lamoureux, M.; Frenette, M.; Moineau, S.; Vadeboncoeur, C. Characterization of a galactokinase-positive recombinant strain of Streptococcus thermophilus (2004), Appl. Environ. Microbiol., 70, 4596-4603.
[Hartley 2004] Hartley, A.; Glynn, S.E.; Barynin, V.; Baker, P.J.; Sedelnikova, S.E.; Verhees, C.; de Geus, D.; van der Oost, J.; Timson, D.J.; Reece, R.J.; Rice, D.W. Substrate specificity and mechanism from the structure of Pyrococcus furiosus galactokinase (2004), J. Mol. Biol., 337, 387-398.
[Seiboth 2004] Seiboth, B.; Hartl, L.; Pail, M.; Fekete, E.; Karaffa, L.; Kubicek, C.P. The galactokinase of Hypocrea jecorina is essential for cellulase induction by lactose but dispensable for growth on D-galactose (2004), Mol. Microbiol., 51, 1015-1025.
[Inagaki 2006] Inagaki, E.; Sakamoto, K.; Obayashi, N.; Terada, T.; Shirouzu, M.; Bessho, Y.; Kuroishi, C.; Kuramitsu, S.; Shinkai, A.; Yokoyama, S. Expression, purification, crystallization and preliminary X-ray diffraction analysis of galactokinase from Pyrococcus horikoshii (2006), Acta Crystallogr. Sect. F, 62, 169-171.
[Sidjanin 2005] Sidjanin, D.J.; McElwee, J.; Miller, B.; Aguirre, G.D. Cloning of canine galactokinase (GALK1) and evaluation as a candidate gene for hereditary cataracts in Labrador retrievers (2005), Anim. Genet., 36, 265-266.
[de Vin 2005] de Vin, F.; Radstroem, P.; Herman, L.; De Vuyst, L. Molecular and biochemical analysis of the galactose phenotype of dairy Streptococcus thermophilus strains reveals four different fermentation profiles (2005), Appl. Environ. Microbiol., 71, 3659-3667.
[Hawkins 2006] Hawkins, K.M.; Smolke, C.D. The regulatory roles of the galactose permease and kinase in the induction response of the GAL network in Saccharomyces cerevisiae (2006), J. Biol. Chem., 281, 13485-13492.
[Sellick 2006] Sellick, C.A.; Reece, R.J. Contribution of amino acid side chains to sugar binding specificity in a galactokinase, Gal1p, and a transcriptional inducer, Gal3p (2006), J. Biol. Chem., 281, 17150-17155.
[Hartl 2007] Hartl, L.; Kubicek, C.P.; Seiboth, B. Induction of the gal pathway and cellulase genes involves no transcriptional inducer function of the galactokinase in Hypocrea jecorina (2007), J. Biol. Chem., 282, 18654-18659.
[Zou 2012] Zou, Y.; Wang, W.; Cai, L.; Chen, L.; Xue, M.; Zhang, X.; Shen, J.; Chen, M. Substrate specificity of galactokinase from Streptococcus pneumoniae TIGR4 towards galactose, glucose, and their derivatives (2012), Bioorg. Med. Chem. Lett., 22, 3540-3543.
[Egert 2012] Egert, A.; Peters, S.; Guyot, C.; Stieger, B.; Keller, F. An Arabidopsis T-DNA insertion mutant for galactokinase (AtGALK, At3g06580) hyperaccumulates free galactose and is insensitive to exogenous galactose (2012), Plant Cell Physiol., 53, 921-929.
[Keenan 2019] Keenan, T.; Mills, R.; Pocock, E.; Budhadev, D.; Parmeggiani, F.; Flitsch, S.; Fascione, M. The characterisation of a galactokinase from Streptomyces coelicolor (2019), Carbohydr. Res., 472, 132-137 .
[Huang 2018] Huang, K.; Parmeggiani, F.; Pallister, E.; Huang, C.J.; Liu, F.F.; Li, Q.; Birmingham, W.R.; Both, P.; Thomas, B.; Liu, L.; Voglmeir, J.; Flitsch, S.L. Characterisation of a bacterial galactokinase with high activity and broad substrate tolerance for chemoenzymatic synthesis of 6-aminogalactose-1-phosphate and analogues (2018), ChemBioChem, 19, 388-394 .
[Zhang 2020] Zhang, X.; Sheng, W.; Li, K.; Rong, Y.; Wu, Q.; Meng, Q.; Kong, Y.; Chen, M. Substrate specificity of the galactokinase from the human gut symbiont Akkermansia muciniphila ATCC BAA-835 (2020), Enzyme Microb. Technol., 139, 109568 .